Curated chemical-gene interactions, Comparative Toxicogenomics Database
Organism: Drosophila melanogaster

The compound results in increased mutagenesis of gene:
- v (PMID 10626233)

Compound: vinyl bromide (MeSH C003763)
